Fatty acid biosynthesis in Laribacter hongkongensis (strain HLHK9)

Class: Lipid metabolism

Member: Acyl carrier protein, gene acpP (LHK_00569), UniProt C1DCE5
  Location: Cytoplasm
  Function: Carrier of the growing fatty acid chain in fatty acid biosynthesis.
  Evidence for the pathway: by sequence model
Member: Beta-ketoacyl-[acyl-carrier-protein] synthase III, gene fabH (LHK_00572), UniProt C1DCE8, EC 2.3.1.180
  malonyl-[ACP] + acetyl-CoA + H(+) = 3-oxobutanoyl-[ACP] + CO2 + CoA [RHEA:12080]
  Location: Cytoplasm
  Evidence for the pathway: by sequence model
